RHEA:17613: scyllo-inositol 2-dehydrogenase (NAD(+))

Enzyme classification: EC 1.1.1.370, scyllo-inositol 2-dehydrogenase (NAD(+))
Equation: scyllo-inositol + NAD(+) = scyllo-inosose + NADH + H(+)
Left side:
- scyllo-inositol: CHEBI:10642; formula C6H12O6, charge 0; SMILES O[C@H]1[C@H](O)[C@@H](O)[C@H](O)[C@@H](O)[C@@H]1O
- NAD(+) [NAD(1−)]: CHEBI:57540; formula C21H26N7O14P2, charge -1; SMILES NC(=O)c1ccc[n+]([C@@H]2O[C@H](COP(=O)([O-])OP(=O)([O-])OC[C@H]3O[C@@H](n4cnc5c(N)ncnc54)[C@H](O)[C@@H]3O)[C@@H](O)[C@H]2O)c1
Right side:
- scyllo-inosose [myo-2-inosose]: CHEBI:17811; formula C6H10O6, charge 0; SMILES O=C1[C@@H](O)[C@H](O)[C@@H](O)[C@H](O)[C@H]1O
- NADH [NADH(2−)]: CHEBI:57945; formula C21H27N7O14P2, charge -2; SMILES NC(=O)C1=CN([C@@H]2O[C@H](COP(=O)([O-])OP(=O)([O-])OC[C@H]3O[C@@H](n4cnc5c(N)ncnc54)[C@H](O)[C@@H]3O)[C@@H](O)[C@H]2O)C=CC1
- H(+) [hydron]: CHEBI:15378; formula H, charge 1; SMILES [H+]
Reaction SMILES (left to right): O[C@H]1[C@H](O)[C@@H](O)[C@H](O)[C@@H](O)[C@@H]1O.NC(=O)C1=CC=C[N+]([C@@H]2O[C@H](COP(=O)([O-])OP(=O)([O-])OC[C@H]3O[C@@H](N4C=NC5=C4N=CN=C5N)[C@H](O)[C@@H]3O)[C@@H](O)[C@H]2O)=C1>>O=C1[C@@H](O)[C@H](O)[C@@H](O)[C@H](O)[C@H]1O.NC(=O)C1=CN([C@@H]2O[C@H](COP(=O)([O-])OP(=O)([O-])OC[C@H]3O[C@@H](N4C=NC5=C4N=CN=C5N)[C@H](O)[C@@H]3O)[C@@H](O)[C@H]2O)C=CC1.[H+]
Status: approved, chemically balanced.
Cross-references: KEGG R09953; MetaCyc RXN-13779

Enzymes curated in Swiss-Prot (1 proteins, 1 organisms):
- Bacillus subtilis (strain 168): iolX, scyllo-inositol 2-dehydrogenase (NAD(+)) (P40332; experimental; PMID:20133360)

Literature: PMID:20133360
